# AXL
Organism: Homo sapiens
Protein name: Tyrosine-protein kinase receptor UFO

Ligands in cell-cell communication lists:
GAS6 (Growth arrest-specific protein 6): listed by Baccin 2019 (via LIANA), CellCall (via LIANA), CellChatDB (via LIANA), CellChatDB v2, CellPhoneDB (via LIANA), CellPhoneDB v5, CellTalkDB, Cellinker (via LIANA), ConnectomeDB2025, EMBRACE (via LIANA), Guide to Pharmacology (via LIANA), HPMR (via LIANA), ICELLNET v2, LIANA consensus, LRdb, NicheNet v1, NicheNet v2, OmniPath ligrecextra, Ramilowski 2015, Raredon 2019, connectomeDB2020, iTALK; GAS signalling; secreted signaling; Signaling by Growth arrest; ligand-receptor; secreted ligand; literature supported; stimulation; Cell-cell adhesion; PMID 27801848, 7854420, 8939948, 8621659, 16362042, 25074926, 27893463, 7867073, 25242553, 12218057, 35022267, 28049763, 32707033, 27829217, 18988627, 23331499
PROS1 (Vitamin K-dependent protein S): listed by Baccin 2019 (via LIANA), CellChatDB (via LIANA), CellChatDB v2, CellPhoneDB (via LIANA), CellTalkDB, Cellinker (via LIANA), ConnectomeDB2025, EMBRACE (via LIANA), Guide to Pharmacology (via LIANA), ICELLNET v2, LIANA consensus, LRdb, NicheNet v1, NicheNet v2, OmniPath ligrecextra, Ramilowski 2015, Raredon 2019, connectomeDB2020, iTALK; PROS signalling; secreted signaling; secreted ligand; literature supported; stimulation; Cell-cell adhesion; PMID 29531161, 7867073
ADAM10 (Disintegrin and metalloproteinase domain-containing protein 10): listed by CellTalkDB, EMBRACE (via LIANA), LIANA consensus, LRdb, NicheNet v2, OmniPath ligrecextra, Ramilowski 2015, iTALK; literature supported; PMID 7822279, 16227584
EGF (Pro-epidermal growth factor): listed by CellTalkDB, ConnectomeDB2025, LIANA consensus; PMID 27775700
MXRA5 (Matrix-remodeling-associated protein 5): listed by Cellinker (via LIANA), LIANA consensus, NicheNet v2
PSG9 (Pregnancy-specific beta-1-glycoprotein 9): listed by Cellinker (via LIANA), LIANA consensus, NicheNet v2
IL15RA (Interleukin-15 receptor subunit alpha): listed by CellPhoneDB (via LIANA), LIANA consensus
TULP1 (Tubby-related protein 1): listed by CellChatDB v2, ConnectomeDB2025; TULP signalling; secreted signaling; PMID 20978473, 20978472
24-Epibrassinolide: listed by MetaLinksDB; metabolite binding; score 339
Calcium: listed by MetaLinksDB; metabolite binding; score 800
Fumaric acid: listed by MetaLinksDB; metabolite binding; score 428
L-2,4-diaminobutyric acid: listed by MetaLinksDB; metabolite binding; score 428
PIK3CB (Phosphatidylinositol 4,5-bisphosphate 3-kinase catalytic subunit beta isoform): listed by NicheNet v1; predicted
Sulfate: listed by MetaLinksDB; metabolite binding; score 800
Sunitinib: listed by MetaLinksDB; metabolite binding; score 982; metabolite inhibition
VEGFA (Vascular endothelial growth factor A, long form): listed by NicheNet v1; predicted
beta-Sitostenone: listed by MetaLinksDB; metabolite binding; score 428